MNXR134126: beta-lactamase

Reaction: ceftriaxone + H2O = Substituted beta-amino acid
Not balanced or not checked.
Compounds:
- ceftriaxone (MNXM1107846; chebi:29007), C18H18N8O7S3, charge 0, SMILES CO/N=C(\C(=O)N[C@@H]1C(=O)N2C(C(=O)O)=C(CSC3=NC(=O)C(=O)NN3C)CS[C@H]12)C1=CSC(N)=N1
- H2O (WATER; mnx:WATER), H2O, charge 0, SMILES [H]O[H]
- Substituted beta-amino acid (MNXM740674; sabiorkM:6865)
EC numbers: 3.5.2.6 (beta-lactamase)

The same reaction in each source database:
- SABIO-RK 9935: H2O + Ceftriaxone = Substituted beta-amino acid
